RHEA:65228: (1S,2S)-1,2-dihydronaphthalene-1,2-diol + NADP(+) = naphthalene-1,2-diol + NADPH + H(+)

Participants:
- (1S,2S)-1,2-dihydronaphthalene-1,2-diol: CHEBI:28809; formula C10H10O2, charge 0; SMILES O[C@H]1C=Cc2ccccc2[C@@H]1O
- NADP(+) [NADP(3−)]: CHEBI:58349; formula C21H25N7O17P3, charge -3; SMILES NC(=O)c1ccc[n+]([C@@H]2O[C@H](COP(=O)([O-])OP(=O)([O-])OC[C@H]3O[C@@H](n4cnc5c(N)ncnc54)[C@H](OP(=O)([O-])[O-])[C@@H]3O)[C@@H](O)[C@H]2O)c1
- naphthalene-1,2-diol: CHEBI:17435; formula C10H8O2, charge 0; SMILES Oc1ccc2ccccc2c1O
- NADPH [NADPH(4−)]: CHEBI:57783; formula C21H26N7O17P3, charge -4; SMILES NC(=O)C1=CN([C@@H]2O[C@H](COP(=O)([O-])OP(=O)([O-])OC[C@H]3O[C@@H](n4cnc5c(N)ncnc54)[C@H](OP(=O)([O-])[O-])[C@@H]3O)[C@@H](O)[C@H]2O)C=CC1
- H(+) [hydron]: CHEBI:15378; formula H, charge 1; SMILES [H+]
Reaction SMILES (left to right): O[C@H]1C=CC2=CC=CC=C2[C@@H]1O.NC(=O)C1=CC=C[N+]([C@@H]2O[C@H](COP(=O)([O-])OP(=O)([O-])OC[C@H]3O[C@@H](N4C=NC5=C4N=CN=C5N)[C@H](OP(=O)([O-])[O-])[C@@H]3O)[C@@H](O)[C@H]2O)=C1>>OC1=C(O)C2=CC=CC=C2C=C1.NC(=O)C1=CN([C@@H]2O[C@H](COP(=O)([O-])OP(=O)([O-])OC[C@H]3O[C@@H](N4C=NC5=C4N=CN=C5N)[C@H](OP(=O)([O-])[O-])[C@@H]3O)[C@@H](O)[C@H]2O)C=CC1.[H+]
Status: approved, chemically balanced.

Literature: PMID:7766669
